Reaction class: C1z-C8y:O1a-*:C2y+C5x+N1y-C8y+C8y+N4y; N2x-N4x:*-*:C2y+C5x-C8y+C8y
KEGG reaction class RC03373 (atom-type changes at the reaction centre, the different atoms and the matched atoms)

## Substrate-product pairs
* 1,3,7-Trimethyluric acid / 1,3,7-Trimethyl-5-hydroxyisourate

## Reactions
* 1,3,7-Trimethyluric acid + NADH + H+ + Oxygen <=> 1,3,7-Trimethyl-5-hydroxyisourate + NAD+ + H2O (R11153)

## Pathways
* Caffeine metabolism (rn00232)
* Microbial metabolism in diverse environments (rn01120)

## Orthologs
* 1,3,7-trimethyluric acid 5-monooxygenase [EC:1.14.13.212] (K00492)
